Pathway figure: Assessing the suitability of long non-coding RNAs as therapeutic targets and biomarkers in SARS-CoV-2 infection
Paper: Assessing the suitability of long non-coding RNAs as therapeutic targets and biomarkers in SARS-CoV-2 infection. Yichen Zhong, et al. Front Mol Biosci. 2022;9:975322. PMC9424846, F3
Automatic matches of the figure's words to Homo sapiens gene names (unchecked): DANCR, HOTAIR, HOTAIRM1, MALAT1, IL6-AS1
Automatic matches of the figure's words to Mus musculus gene names (unchecked): Dancr, Hotair, Hotairm1, Malat1

Caption: IL-6 signal cascade and regulatory lncRNA involved in the process. IL-6-bound IL-6R or sIL-6R forms complexes with membrane protein glycoprotein 130 (gp130), which triggers the JAK/STAT pathway and eventually leads to STAT3 phosphorylation and nuclear translocation. NF-κB is also activated via the (PI3K)-AKT pathway and, together with STAT3, promotes immune cell differentiation and IL-6, IL-8 expression. Throughout the process, lncRNAs such as DANCR, HOTAIR, HOTAIRM1, DILC and MALAT1 are involved in either or both pathways by regulating STAT3 phosphorylation, NF-κB interacting with chromatin or the degradation of IκB. Meanwhile, IL-AS1 can regulate IL-6 expression by sponging miR-149-5p, thus protecting IL-6 mRNA.
